Reaction: Acetoacetyl-CoA + 2-Hydroxyvalerate <-> Acetoacetate + 2-Hydroxypentanoyl-CoA (SABIO-RK)

Clostridium sp.: butyrate---acetoacetate CoA-transferase (EC 2.8.3.9). Source: Butyryl-CoA:Acetoacetate CoA-transferase from a Lysine-fermenting Clostridium (PMID 624727).
  2-Hydroxyvalerate + Acetoacetyl-CoA => 2-Hydroxypentanoyl-CoA + Acetoacetate; cofactor Mg2+; rate law Ping Pong; pH 8.1, 25 °C; Km(2-Hydroxyvalerate) 0.021 M, concentration(2-Hydroxyvalerate) 0 to 0.01 M, concentration(unknown compound) 1.2e-05 to 0.00024 mg/ml, concentration(Acetoacetyl-CoA) 5e-05 M, concentration(Mg2+) 0.02 M